Members of one enzyme class:

- Forming diazo bonds

These make up enzyme class EC 6.7.-.-: Ligases > Forming nitrogen-nitrogen bonds.
